Reaction: L-leucine + N(3)-fumaramoyl-(S)-2,3-diaminopropanoate + ATP = dapdiamide C + H(+) + ADP + phosphate
Mass and charge balanced.
Compounds:
- L-leucine (MNXM1106761; chebi:57427), C6H13NO2, charge 0, SMILES CC(C)C[C@H]([NH3+])C(=O)[O-]
- N(3)-fumaramoyl-(S)-2,3-diaminopropanoate (MNXM145671; chebi:84331), C7H11N3O4, charge 0, SMILES NC(=O)/C=C/C(=O)NC[C@H]([NH3+])C(=O)[O-]
- ATP (MNXM3; chebi:30616), C10H12N5O13P3, charge -4, SMILES NC1=NC=NC2=C1N=CN2[C@@H]1O[C@H](COP(=O)([O-])OP(=O)([O-])OP(=O)([O-])[O-])[C@@H](O)[C@H]1O
- dapdiamide C (MNXM146542; chebi:84322), C13H22N4O5, charge 0, SMILES CC(C)C[C@H](NC(=O)[C@@H]([NH3+])CNC(=O)/C=C/C(N)=O)C(=O)[O-]
- H(+) (MNXM1; mnx:PROTON), H, charge 1, SMILES [H+]
- ADP (MNXM40333; chebi:456216), C10H12N5O10P2, charge -3, SMILES NC1=NC=NC2=C1N=CN2[C@@H]1O[C@H](COP(=O)([O-])OP(=O)([O-])[O-])[C@@H](O)[C@H]1O
- phosphate (MNXM9; chebi:43474), HO4P, charge -2, SMILES [H]OP(=O)([O-])[O-]

The same reaction in each source database:
- KEGG: ATP + 3-{[(2E)-4-Amino-4-oxobut-2-enoyl]amino}-L-alanine + L-Leucine <=> ADP + Orthophosphate + Dapdiamide C
- MetaCyc: N-3-fumaramoyl-L-2,3-diaminopropanoate + L-leucine + ATP => dapdiamide C + ADP + phosphate + H+
- Rhea: N(3)-fumaramoyl-(S)-2,3-diaminopropanoate + L-leucine + ATP = dapdiamide C + ADP + phosphate + H(+)
- ModelSEED: ATP + L-Leucine + 3-{[(2E)-4-amino-4-oxobut-2-enoyl]amino}-L-alanine = ADP + Phosphate + H+ + N-[(2S)-3-{[(2E)-4-amino-4-oxobut-2-enoyl]amino}-2-methylpropanoyl]-L-leucine

Names: 3-{[(2E)-4-amino-4-oxobut-2-enoyl]amino}-L-alanine:L-leucine ligase (ADP-forming); dapdiamide synthase
EC numbers: 6.3.2.47 (dapdiamide synthase)
Source identifiers: KEGG R10944, MetaCyc RXN-16293, Rhea 44352, ModelSEED rxn40843
MetaNetX MNXR114252
